TYR (Homo sapiens): relations recorded in Recon X
These relations were computed from reaction records, so a cited paper may support only one of the underlying steps.

TYR catalyses a step that follows the step catalysed by ABCA1 [PMID 5294951, 14770309, 14770310]; GOT1 [PMID 5294951]; HACD1 [PMID 5294951, 8602861, 8661012, 10395894, 10721716, 15489334]; HACD2 [PMID 5294951, 8602861, 8661012, 10395894, 10721716, 15489334]; OGDH [PMID 3298976, 4074362, 5294951]; OGDHL [PMID 3298976, 4074362, 5294951]; PAH [PMID 3298976, 5294951, 6814365, 9450897, 10727395]; SLC16A10 [PMID 5294951, 11827462]; SLC3A2 [PMID 200, 5294951, 6814365, 10574970, 12634921, 18195088 and 1 more]; SLC6A14 [PMID 5294951, 11133652, 12719981, 18195088]; SLC7A5 [PMID 5294951, 6814365, 12634921, 19035290]; SLC7A6 [PMID 5294951, 14770309, 14770310]; SLC7A8 [PMID 200, 5294951, 10574970, 18195088].
TYR catalyses a step that precedes the step catalysed by DCT [PMID 5294951, 8148378]; SLC16A10 [PMID 5294951, 11827462].
TYR controls consumption of L-dopa [PMID 5294951, 23053666]; L-tyrosine [PMID 5294951]; hordenine [PMID 10620346]; leucodopachrome [PMID 5294951]; trans-4-coumarate.
TYR controls production of L-dopa [PMID 5294951]; L-dopachromate [PMID 5294951]; L-dopaquinone [PMID 4853153, 5294951, 6766744, 9770375, 11812790, 12028586 and 4 more]; trans-caffeate.